One subsystem of Curated model of A. baumannii ATCC 19606 (BioModels MODEL2406250008), a genome-scale metabolic model of Acinetobacter baumannii ATCC 19606 = CIP 70.34 = JCM 6841: 1 reaction and 24 genes.

reaction | equation | compartment | EC | gene rule | PMID
oxidation of pentadecanoic acid | Pentadecanoic acid + 7 CoA + 6 FAD + 6 NAD+ + ATP => 6 Acetyl-CoA + Propanoyl-CoA + 6 FADH2 + 6 NADH + AMP + Diphosphate | cytoplasm | 6.2.1.3, 1.3.99.-, 1.3.99.3, 1.3.99.13, 4.2.1.17, 1.1.1.35, 2.3.1.16, 2.3.1.9, 1.3.99.7 | PROKKA_00477 and (PROKKA_03590 or PROKKA_02492 or PROKKA_00821) and PROKKA_02218 and (PROKKA_03336 or PROKKA_00914) and (PROKKA_02348 or PROKKA_01590 or PROKKA_03335) and (PROKKA_00996 or PROKKA_00568 or PROKKA_03338 or PROKKA_03672 or PROKKA_03728 or PROKKA_03089 or PROKKA_01638 or PROKKA_02023 or PROKKA_03742 or PROKKA_03721 or PROKKA_03671 or PROKKA_00204 or PROKKA_00821 or PROKKA_00997) and PROKKA_00822 | -

Genes: PROKKA_00477, PROKKA_03590, PROKKA_02492, PROKKA_00821, PROKKA_02218, PROKKA_03336, PROKKA_00914, PROKKA_02348, PROKKA_01590, PROKKA_03335, PROKKA_00996, PROKKA_00568, PROKKA_03338, PROKKA_03672, PROKKA_03728, PROKKA_03089, PROKKA_01638, PROKKA_02023, PROKKA_03742, PROKKA_03721, PROKKA_03671, PROKKA_00204, PROKKA_00997, PROKKA_00822

Subsystem: Fatty acid metabolism (pentadecanoic acid; c15:0)